The Alpha,Gamma-Cycic Peptide (AGCP) Family (TC 1.D.60)

Transporter Classification Database family. Class 1: Channels/Pores; subclass 1.D: Non-Ribosomally Synthesized Channels.

A cyclic octapeptide composed of hydroxy-functionalized γ-amino acids folds in a 'V-shaped' conformation that allows the selective recognition of anions such as chloride, nitrate, and carbonate. The process involves the simultaneous self-assembly of six peptide subunits and the recognition of four anions to form a tetrahedral structure, in which the anions are located at the corners of the resulting structure. Each anion is coordinated to three different peptides. The structure was fully characterized by several techniques, including NMR spectroscopy and X-ray diffraction, and the material was able to facilitate the transmembrane transport of chloride ions (Rodríguez-Vázquez et al. 2016).